An enzyme class
Reactions measured:
- H2O + Allantoate <-> CO2 + NH3 + Ureidoglycine
- H2O + Ureidoglycine <-> NH3 + (-)-Ureidoglycolate
- H2O + Amidines <-> NH3 + n+1 Amide

EC 3.5.3.9, allantoate deiminase (SABIO-RK enzyme)
Other names: allantoate amidinohydrolase (decarboxylating); allantoate amidohydrolase
Class: Hydrolases > Acting on carbon-nitrogen bonds, other than peptide bonds > In linear amidines